Reaction: 1-Phosphatidyl-1D-myo-inositol 4-phosphate (MNXM1105932) + 2 H(+) (MNXM1) + ADP (MNXM40333) = ATP (MNXM3) + 1-Phosphatidyl-D-myo-inositol (MNXM730330)
Mass and charge balanced.
Compounds:
- 1-Phosphatidyl-1D-myo-inositol 4-phosphate (MNXM1105932; keggC:C01277), C11H15O16P2*2, charge -3, SMILES [*]C(=O)OC[C@H](COP(=O)([O-])O[C@H]1[C@H](O)[C@@H](O)[C@H](OP(=O)([O-])[O-])[C@@H](O)[C@H]1O)OC([*])=O
- H(+) (MNXM1; mnx:PROTON), H, charge 1, SMILES [H+]
- ADP (MNXM40333; chebi:456216), C10H12N5O10P2, charge -3, SMILES NC1=NC=NC2=C1N=CN2[C@@H]1O[C@H](COP(=O)([O-])OP(=O)([O-])[O-])[C@@H](O)[C@H]1O
- ATP (MNXM3; chebi:30616), C10H12N5O13P3, charge -4, SMILES NC1=NC=NC2=C1N=CN2[C@@H]1O[C@H](COP(=O)([O-])OP(=O)([O-])OP(=O)([O-])[O-])[C@@H](O)[C@H]1O
- 1-Phosphatidyl-D-myo-inositol (MNXM730330; keggC:C01194), C11H17O13P*2, charge 0, SMILES [*]C(=O)OCC(COP(=O)(O)O[C@@H]1[C@H](O)[C@H](O)[C@@H](O)[C@H](O)[C@H]1O)OC([*])=O

The same reaction in each source database:
- KEGG: ATP + 1-Phosphatidyl-D-myo-inositol <=> ADP + 1-Phosphatidyl-1D-myo-inositol 4-phosphate

Names: ATP:1-phosphatidyl-1D-myo-inositol 4-phosphotransferase; 1-phosphatidylinositol 4-kinase
EC numbers: 2.7.1.67 (1-phosphatidylinositol 4-kinase)
Source identifiers: KEGG R03361
MetaNetX MNXR146068
